Curated chemical-gene interactions, Comparative Toxicogenomics Database (part 17 of 21)
Organism: Mus musculus

- the compound promotes the reaction [Dietary Fats results in increased fat cell proliferation] (PMID 33265944)
- the compound results in decreased fat pad development, in Epididymis, Intra-Abdominal Fat (PMID 27641926)
- the compound results in increased fat pad development, in Testis, Adipose Tissue, White (PMID 29220483)
- the compound affects fatty acid biosynthetic process, in Liver (PMID 30145421)
- [the compound affects fatty acid biosynthetic process] which results in increased abundance of Eicosanoic Acids, in Liver (PMID 30145421)
- the compound affects fatty acid metabolic process, in Placenta (PMID 32071231)
- the compound affects fatty acid metabolic process, in Plasma (PMID 33221593)
- [the compound affects fatty acid metabolic process] which results in decreased abundance of Docosahexaenoic Acids, in Placenta (PMID 32071231)
- [the compound affects fatty acid metabolic process] which results in decreased abundance of Fatty Acids, Nonesterified, in Plasma (PMID 33221593)
- [Dietary Fats co-treated with the compound] affects fatty acid metabolic process, in Liver (PMID 36632902)
- [[Dietary Fats co-treated with the compound] affects fatty acid metabolic process] which affects the abundance of Fatty Acids, in Liver (PMID 36632902)
- the compound affects feeding behavior (PMID 36633214, 37105096)
- the compound affects female gonad development, in Ovary (PMID 24576723, 32156529)
- the compound affects female mating behavior (PMID 31132128)
- the compound results in increased female mating behavior (PMID 24403293)
- the compound affects female meiosis I, in Oocytes (PMID 40036665)
- [the compound affects female meiosis I] which affects synaptonemal complex assembly, in Oocytes (PMID 40036665)
- [the compound affects female meiosis I] which affects the localization of MLH1 protein, in Oocytes (PMID 40036665)
- the compound results in decreased female pregnancy, in Genitalia, Female (PMID 30629253)
- the compound results in increased ferritin complex, in Testis (PMID 38882385)
- the compound results in increased ferroptosis, in Placenta (PMID 38326183)
- the compound results in decreased fertilization, in Oocytes (PMID 25772901, 28178360)
- the compound results in decreased fertilization, in Spermatozoa (PMID 36347119)
- Melatonin inhibits the reaction [the compound results in decreased fertilization], in Oocytes (PMID 28178360)
- the compound affects the reaction [oxybenzone affects fetal process involved in parturition], in Uterus (PMID 38431166)
- the compound results in increased fibroblast migration, in Fetus, Fibroblasts, Cells, Cultured (PMID 35051763)
- ESR2 protein affects the reaction [the compound results in increased fibroblast migration], in Fetus, Fibroblasts, Cells, Cultured (PMID 35051763)
- the compound results in decreased flagellated sperm motility, in Spermatozoa (PMID 25772901, 27125968)
- the compound results in increased focal adhesion assembly, in Breast, Cell Line, Tumor (PMID 25096985)
- the compound results in decreased follicular fluid formation in ovarian follicle antrum, in Ovarian Follicle, Cells, Cultured (PMID 29958887)
- the compound results in decreased formation of peptidyl-cystine persulfide by sulphur transfer from H2S, in Brain (PMID 34314248)
- the compound affects fructose metabolic process, in Placenta (PMID 32071231)
- [the compound affects fructose metabolic process] which results in decreased abundance of Fructose, in Placenta (PMID 32071231)
- the compound affects ganglion development, in Stomach, Myenteric Plexus, Neurons (PMID 36982030)
- the compound affects ganglion development, in Stomach, Submucous Plexus, Neurons (PMID 36982030)
- the compound results in decreased gap junction assembly, in Cumulus Cells, Oocytes (PMID 29458137)
- the compound results in decreased gap junction-mediated intercellular transport, in Cumulus Cells, Oocytes (PMID 29458137)
- the compound results in decreased gap junction-mediated intercellular transport, in Sertoli Cells, Cell Line (PMID 35413382)
- the compound affects genomic imprinting, in Oocytes (PMID 24034936)
- the compound results in decreased genomic imprinting, in Placenta (PMID 23593014)
- the compound results in decreased genomic imprinting, in Embryonic Structures, Brain (PMID 23593014)
- the compound results in decreased germ cell development, in Germ Cells (PMID 29741722)
- the compound results in decreased germ cell development, in Testis (PMID 31532523)
- [Glucose co-treated with the compound] results in decreased glucagon secretion, in Pancreas, Glucagon-Secreting Cells, Cell Line, Tumor (PMID 36674557)
- the compound results in decreased gluconeogenesis, in Mammary Glands, Animal, Epithelial Cells, Organoids (PMID 37657410)
- the compound affects glucose homeostasis, in Blood (PMID 29935216)
- the compound promotes the reaction [Streptozocin affects glucose homeostasis], in Blood (PMID 29935216)
- the compound results in decreased glucose homeostasis, in Serum (PMID 27502578)
- the compound results in decreased glucose homeostasis, in Blood (PMID 38042274)
- [the compound results in decreased glucose homeostasis] which results in increased abundance of Blood Glucose, in Serum (PMID 27502578)
- Centella asiatica extract inhibits the reaction [the compound results in decreased glucose homeostasis], in Blood (PMID 38042274)
- the compound affects glucose metabolic process, in Blood (PMID 35489422)
- [the compound affects glucose metabolic process] which results in increased abundance of Glucose, in Blood (PMID 35489422)
- the compound promotes the reaction [[Dehydroepiandrosterone affects glucose metabolic process] which affects the abundance of Blood Glucose], in Serum (PMID 38200540)
- the compound affects glutamate metabolic process, in Cholinergic Neurons, Cell Line (PMID 37372067)
- [the compound affects glutamate metabolic process] which results in increased abundance of Glutamic Acid, in Cholinergic Neurons, Cell Line (PMID 37372067)
- HDAC2 protein affects the reaction [[the compound affects glutamate metabolic process] which results in increased abundance of Glutamic Acid], in Cholinergic Neurons, Cell Line (PMID 37372067)
- the compound results in increased glutaminase activity, in Cholinergic Neurons, Cell Line (PMID 37372067)
- HDAC2 protein affects the reaction [the compound results in increased glutaminase activity], in Cholinergic Neurons, Cell Line (PMID 37372067)
- the compound results in decreased glutathione biosynthetic process, in Sertoli Cells, Cell Line (PMID 22269103, 24909818)
- the compound results in decreased glutathione biosynthetic process, in Testis, Mitochondria (PMID 21840368)
- the compound results in increased glutathione biosynthetic process, in Sertoli Cells, Cell Line (PMID 24909818)
- the compound results in increased glutathione biosynthetic process, in Liver (PMID 28796629)
- Ginsenosides inhibits the reaction [the compound results in decreased glutathione biosynthetic process], in Sertoli Cells, Cell Line (PMID 22269103)
- the compound affects glutathione metabolic process, in Liver (PMID 31778932, 36432690)
- the compound affects glutathione metabolic process, in Spermatozoa (PMID 36966614)
- the compound affects glutathione metabolic process, in Placenta (PMID 38326183)
- [the compound affects glutathione metabolic process] which results in decreased abundance of Glutathione, in Liver (PMID 31778932, 36432690)
- [the compound affects glutathione metabolic process] which results in decreased abundance of Glutathione, in Spermatozoa (PMID 36966614)
- [the compound affects glutathione metabolic process] which results in decreased abundance of Glutathione, in Placenta (PMID 38326183)
- Flavonoids inhibits the reaction [[the compound affects glutathione metabolic process] which results in decreased abundance of Glutathione], in Spermatozoa (PMID 36966614)
- the compound results in decreased glutathione peroxidase activity, in Sertoli Cells, Cell Line (PMID 22269103)
- the compound results in decreased glutathione peroxidase activity, in Testis, Mitochondria (PMID 21840368)
- the compound results in decreased glutathione peroxidase activity, in Macrophages, Cell Line, Intracellular Space (PMID 31453682)
- the compound results in decreased glutathione peroxidase activity, in Serum (PMID 31387175)
- the compound results in decreased glutathione peroxidase activity, in Colon (PMID 31387175, 33485121, 36633214)
- the compound results in decreased glutathione peroxidase activity, in Liver (PMID 31387175)
- the compound results in decreased glutathione peroxidase activity, in Plasma (PMID 33485121)
- Ginsenosides inhibits the reaction [the compound results in decreased glutathione peroxidase activity], in Sertoli Cells, Cell Line (PMID 22269103)
- Melatonin inhibits the reaction [the compound results in decreased glutathione peroxidase activity], in Testis, Mitochondria (PMID 21840368)
- Melatonin inhibits the reaction [the compound results in decreased glutathione peroxidase activity], in Colon (PMID 36633214)
- the compound results in increased glutathione transferase activity, in Liver (PMID 39260547)
- the compound affects glycogen metabolic process, in Liver (PMID 32623698)
- [the compound affects glycogen metabolic process] which results in increased abundance of Glycogen, in Liver (PMID 32623698)
- ginsenoside Rh1 inhibits the reaction [[the compound affects glycogen metabolic process] which results in increased abundance of Glycogen], in Liver (PMID 32623698)
- the compound results in decreased glycogen phosphorylase activity, in Placenta (PMID 26063408)
- the compound affects glycolate metabolic process, in Placenta (PMID 32071231)
- [the compound affects glycolate metabolic process] which results in decreased abundance of glycolic acid, in Placenta (PMID 32071231)
- the compound results in decreased glycolytic process, in 3T3-L1 Cells, Mitochondria (PMID 28849599)
- the compound results in decreased habituation, in Urine (PMID 34601267)
- the compound results in decreased heart contraction, in Myocytes, Cardiac, Cells, Cultured (PMID 31566189)
- [Caffeine co-treated with the compound] results in decreased heart development, in Embryo, Mammalian, Heart Ventricles (PMID 31756439)
- the compound results in increased histamine secretion, in Bone Marrow, Mast Cells (PMID 23782309)
- the compound results in increased histamine secretion, in Serum (PMID 22446810)
- Calcium promotes the reaction [the compound results in increased histamine secretion], in Bone Marrow, Mast Cells (PMID 23782309)
- Phytochemicals inhibits the reaction [the compound results in increased histamine secretion], in Serum (PMID 22446810)
- U 0126 inhibits the reaction [the compound results in increased histamine secretion], in Bone Marrow, Mast Cells (PMID 23782309)
- [the compound affects the susceptibility to [Lipopolysaccharides co-treated with IFNG protein]] which results in increased histone H3 acetylation, in Macrophages, Peritoneal, Cells, Cultured (PMID 29718165)
- the compound results in increased histone H3 acetylation, in Cerebral Cortex (PMID 28496034)
- the compound results in increased histone H3 acetylation, in Hippocampus (PMID 28496034)
- the compound results in increased histone H3-K14 acetylation, in Testis (PMID 36347119)
- the compound results in increased histone H3K27 dimethyltransferase activity, in Testis (PMID 36347119)
- the compound results in increased histone H3-K27 trimethylation, in Testis (PMID 36347119)
- [the compound affects the susceptibility to [Lipopolysaccharides co-treated with IFNG protein]] which results in decreased histone H3-K36 dimethylation, in Macrophages, Peritoneal, Cells, Cultured (PMID 29718165)
- the compound results in increased histone H3-K36 methylation, in Testis (PMID 36347119)
- the compound results in decreased histone H3-K36 trimethylation, in Testis (PMID 36347119)
- the compound results in decreased histone H3-K4 dimethylation, in Testis (PMID 36347119)
- the compound results in increased histone H3-K4 methylation, in Testis (PMID 36347119)
- the compound results in decreased histone H3-K4 trimethylation, in Hypothalamus, Neurons, Cell Line, Transformed (PMID 27384303)
- the compound results in decreased histone H3-K9 acetylation, in Hippocampus (PMID 34838597)
- the compound results in decreased histone H3-K9 acetylation, in Testis (PMID 36347119)
- HDAC2 protein affects the reaction [the compound results in decreased histone H3-K9 acetylation], in Hippocampus (PMID 34838597)
- the compound results in increased histone H3-K9 dimethylation, in Testis (PMID 36347119)
- the compound results in decreased histone H3-K9 trimethylation, in Oocytes (PMID 24034936)
- the compound results in decreased histone H3-K9 trimethylation, in Testis (PMID 36347119)
- the compound affects histone H3S28 kinase activity, in Testis (PMID 36347119)
- the compound results in decreased histone H4-K20 dimethylation, in Oocytes (PMID 40036665)
- the compound results in decreased histone methylation, in 3T3 Cells (PMID 24604882)
- the compound results in decreased homeostasis of number of cells within a tissue, in Dentate Gyrus (PMID 35598803)
- the compound results in decreased homeostasis of number of cells within a tissue, in CA1 Region, Hippocampal (PMID 35598803)
- the compound results in increased homotypic cell-cell adhesion, in Fetus, Neurons, Spheroids, Cellular (PMID 34049886)
- the compound results in increased homotypic cell-cell adhesion, in Fetus, Hypothalamus, Neurons (PMID 34049886)
- [Flutamide co-treated with Fulvestrant] inhibits the reaction [the compound results in increased homotypic cell-cell adhesion], in Fetus, Neurons, Spheroids, Cellular (PMID 34049886)
- Flutamide inhibits the reaction [the compound results in increased homotypic cell-cell adhesion], in Fetus, Neurons, Spheroids, Cellular (PMID 34049886)
- [Fulvestrant co-treated with Flutamide] inhibits the reaction [the compound results in increased homotypic cell-cell adhesion], in Fetus, Hypothalamus, Neurons (PMID 34049886)
- Fulvestrant inhibits the reaction [the compound results in increased homotypic cell-cell adhesion], in Fetus, Neurons, Spheroids, Cellular (PMID 34049886)
- the compound results in increased hydrogen peroxide biosynthetic process, in Serum (PMID 31387175)
- the compound results in increased hydrogen peroxide biosynthetic process, in Colon (PMID 31387175)
- the compound results in increased hydrogen peroxide biosynthetic process, in Liver (PMID 31387175)
- the compound affects hydrogen sulfide metabolic process, in Kidney (PMID 34314248)
- [the compound affects hydrogen sulfide metabolic process] which results in decreased abundance of Hydrogen Sulfide, in Kidney (PMID 34314248)
- the compound promotes the reaction [[OVAL protein results in increased inflammatory response to antigenic stimulus] which results in increased immunoglobulin production], in Serum (PMID 27087817)
- the compound affects the reaction [[OVAL protein results in increased inflammatory response to antigenic stimulus] which results in increased immunoglobulin production involved in immunoglobulin-mediated immune response], in Serum (PMID 24950052)
- [Ovalbumin co-treated with the compound] results in increased immunoglobulin production involved in immunoglobulin-mediated immune response, in Serum (PMID 29737898)
- Acetylcysteine inhibits the reaction [[the compound co-treated with Dietary Fats co-treated with Cholesterol co-treated with Cholic Acid] affects inflammatory response], in Liver (PMID 35622622)
- [the compound co-treated with Dietary Fats co-treated with Cholesterol co-treated with Cholic Acid] affects inflammatory response, in Liver (PMID 35622622)
- the compound results in increased inflammatory response, in Kidney (PMID 34281243)
- the compound results in increased inflammatory response, in Heart (PMID 32144343)
- [the compound results in increased inflammatory response] which results in increased lymphocyte migration, in Kidney, T-Lymphocytes (PMID 34281243)
- [the compound results in increased susceptibility to Ovalbumin] which results in increased inflammatory response, in Lung (PMID 32012983)
- [Ovalbumin co-treated with the compound] results in increased inflammatory response, in Lung (PMID 31788436)
- [[Ovalbumin co-treated with the compound] results in increased inflammatory response] which results in increased lymphocyte migration, in Lung (PMID 31788436)
- the compound promotes the reaction [[[OVAL protein results in increased inflammatory response to antigenic stimulus] which results in increased leukocyte migration involved in inflammatory response] which results in increased positive regulation of eosinophil extravasation], in Pulmonary Alveoli, Eosinophils (PMID 27087817)
- the compound results in increased inhibin B complex, in Sertoli Cells, Cells, Cultured (PMID 33256105)
- iodoresiniferatoxin promotes the reaction [the compound results in increased inhibin B complex], in Sertoli Cells, Cells, Cultured (PMID 33256105)
- [SR 144528 co-treated with iodoresiniferatoxin] promotes the reaction [the compound results in increased inhibin B complex], in Sertoli Cells, Cells, Cultured (PMID 33256105)
- SR 144528 promotes the reaction [the compound results in increased inhibin B complex], in Sertoli Cells, Cells, Cultured (PMID 33256105)
- the compound promotes the reaction [Glycine results in increased inhibitory chemical synaptic transmission], in Trigeminal Caudal Nucleus, Neurons (PMID 31997638)
- ginkgolide B inhibits the reaction [the compound promotes the reaction [Glycine results in increased inhibitory chemical synaptic transmission]], in Trigeminal Caudal Nucleus, Neurons (PMID 31997638)
- the compound results in decreased initiation of primordial ovarian follicle growth, in Ovary, Cells, Cultured (PMID 26049153)
- the compound promotes the reaction [Lipopolysaccharides results in increased interleukin-10 production], in Spleen, Cells (PMID 24189131)
- the compound promotes the reaction [Lipopolysaccharides results in increased interleukin-17 production], in Spleen, Cells (PMID 24189131)
- the compound promotes the reaction [Lipopolysaccharides results in increased interleukin-2 production], in Spleen, Cells (PMID 24189131)
- the compound affects iron ion homeostasis, in Placenta (PMID 38326183)
- [the compound affects iron ion homeostasis] which results in increased abundance of Iron, in Placenta (PMID 38326183)
- the compound results in decreased iron ion homeostasis, in Fetal Blood, Serum (PMID 27690074)
- the compound results in decreased iron ion homeostasis, in Placenta (PMID 38103660)
- [the compound results in decreased iron ion homeostasis] which results in decreased abundance of Iron, in Fetal Blood, Serum (PMID 27690074)
- 2-(1,3-benzodioxol-5-yl)-N-(5-methyl-4-(1-(2-methylbenzoyl)-2,3-dihydroindol-5-yl)-1,3-thiazol-2-yl)acetamide inhibits the reaction [procyanidin inhibits the reaction [the compound results in increased lactate dehydrogenase activity]], in Testis, Leydig Cells, Cell Line (PMID 39117098)
- the compound inhibits the reaction [Cesium-137 results in increased lactate dehydrogenase activity], in Urine (PMID 29477810)
- the compound results in increased lactate dehydrogenase activity, in Testis, Leydig Cells, Cell Line, Transformed (PMID 37084542)
- the compound results in increased lactate dehydrogenase activity, in Testis, Leydig Cells, Cell Line (PMID 39117098)
- procyanidin inhibits the reaction [the compound results in increased lactate dehydrogenase activity], in Testis, Leydig Cells, Cell Line (PMID 39117098)
- the compound results in increased L-alanine:2-oxoglutarate aminotransferase activity, in Blood, Serum (PMID 37211107)
- the compound results in increased L-alanine:2-oxoglutarate aminotransferase activity, in Liver (PMID 39260547)
- the compound results in increased lamellipodium assembly, in Mammary Glands, Animal, Breast, Cell Line, Tumor (PMID 37414130)
- the compound results in increased L-aspartate:2-oxoglutarate aminotransferase activity, in Serum (PMID 29477810, 31470036, 37701206)
- the compound results in increased L-aspartate:2-oxoglutarate aminotransferase activity, in Blood, Serum (PMID 37211107)
- the compound results in increased L-aspartate:2-oxoglutarate aminotransferase activity, in Liver (PMID 39260547)
- Curcumin inhibits the reaction [the compound results in increased L-aspartate:2-oxoglutarate aminotransferase activity], in Serum (PMID 37701206)
- the compound affects learning (PMID 35489422)
- the compound results in decreased learning (PMID 32926169)
- the compound affects learning or memory (PMID 24333847)
- the compound results in decreased learning or memory, in Brain (PMID 34082316)
- [the compound affects the susceptibility to Ovalbumin] which results in decreased leukocyte migration involved in immune response, in Spleen (PMID 29737898)
- the compound promotes the reaction [Ovalbumin results in increased leukocyte migration involved in immune response], in Mediastinum, Lymph Nodes (PMID 29737898)
- the compound results in increased leukocyte migration involved in inflammatory response, in Colon (PMID 36549428, 37510359)
- the compound results in increased leukocyte migration involved in inflammatory response, in Ovary (PMID 39322090)
- Melatonin inhibits the reaction [the compound results in increased leukocyte migration involved in inflammatory response], in Colon (PMID 36549428)
- the compound results in increased leukotriene biosynthetic process, in Bone Marrow, Mast Cells (PMID 23782309)
- Calcium promotes the reaction [the compound results in increased leukotriene biosynthetic process], in Bone Marrow, Mast Cells (PMID 23782309)
- Egtazic Acid inhibits the reaction [the compound results in increased leukotriene biosynthetic process], in Bone Marrow, Mast Cells (PMID 23782309)
- U 0126 inhibits the reaction [the compound results in increased leukotriene biosynthetic process], in Bone Marrow, Mast Cells (PMID 23782309)
- the compound results in decreased Leydig cell differentiation, in Testis (PMID 31201698)
- the compound results in increased lipid biosynthetic process, in Liver (PMID 31470036)
- the compound results in increased lipid biosynthetic process, in 3T3-L1 Cells (PMID 26942597, 26996129, 30959087)
- MAP2K3 protein inhibits the reaction [MIR21A mRNA inhibits the reaction [the compound results in increased lipid biosynthetic process]], in 3T3-L1 Cells (PMID 26996129)
- MIR21A mRNA inhibits the reaction [the compound results in increased lipid biosynthetic process], in 3T3-L1 Cells (PMID 26996129)
- Ashwagandha inhibits the reaction [[the compound results in increased lipid catabolic process] which results in increased abundance of Malondialdehyde], in Hippocampus (PMID 31064381)
- the compound promotes the reaction [[Dietary Fats affects lipid catabolic process] which results in increased abundance of Malondialdehyde], in Liver (PMID 33265944)
- the compound results in decreased lipid catabolic process, in 3T3 Cells (PMID 25111128)
- the compound results in increased lipid catabolic process, in Testis, Mitochondria (PMID 21840368)
- the compound results in increased lipid catabolic process, in Serum (PMID 31387175)
- the compound results in increased lipid catabolic process, in Liver (PMID 31387175)
- the compound results in increased lipid catabolic process, in Macrophages, Cell Line, Intracellular Space (PMID 31453682)
- the compound results in increased lipid catabolic process, in Colon (PMID 31387175)
- the compound results in increased lipid catabolic process, in Hippocampus (PMID 31064381)
- [the compound results in increased lipid catabolic process] which results in increased abundance of Malondialdehyde, in Macrophages, Cell Line, Intracellular Space (PMID 31453682)
- [the compound results in increased lipid catabolic process] which results in increased abundance of Malondialdehyde, in Serum (PMID 31387175)
- [the compound results in increased lipid catabolic process] which results in increased abundance of Malondialdehyde, in Colon (PMID 31387175)
- [the compound results in increased lipid catabolic process] which results in increased abundance of Malondialdehyde, in Liver (PMID 31387175)
- [the compound results in increased lipid catabolic process] which results in increased abundance of Malondialdehyde, in Hippocampus (PMID 31064381)
- Melatonin inhibits the reaction [the compound results in increased lipid catabolic process], in Testis, Mitochondria (PMID 21840368)
- APOD protein inhibits the reaction [the compound results in increased lipid droplet formation], in Hepatocytes, Cell Line (PMID 37755785)
- [the compound co-treated with INS1 protein co-treated with 1-Methyl-3-isobutylxanthine co-treated with Dexamethasone] affects lipid droplet formation, in 3T3-L1 Cells (PMID 33203037)
- the compound promotes the reaction [[Dexamethasone co-treated with 1-Methyl-3-isobutylxanthine co-treated with INS1 protein] results in increased lipid droplet formation], in 3T3-L1 Cells (PMID 32220626)
- the compound promotes the reaction [Dietary Fats results in increased lipid droplet formation], in Liver (PMID 32623698)
- the compound results in increased lipid droplet formation, in Liver (PMID 31470036, 32540565, 32623698)
- the compound results in increased lipid droplet formation, in Hepatocytes, Cell Line (PMID 37755785)
- the compound results in increased lipid droplet formation, in Hepatocytes (PMID 37701206)
- the compound results in increased lipid droplet formation, in Embryo, Mammalian, Fibroblasts, Cells, Cultured (PMID 37105096)
- Curcumin inhibits the reaction [the compound results in increased lipid droplet formation], in Hepatocytes (PMID 37701206)
- ginsenoside Rh1 inhibits the reaction [the compound results in increased lipid droplet formation], in Liver (PMID 32623698)
- sulforaphane inhibits the reaction [the compound results in increased lipid droplet formation], in Liver (PMID 36670177)
- [1-Methyl-3-isobutylxanthine co-treated with the compound co-treated with INS protein] results in increased lipid droplet organization, in 3T3-L1 Cells (PMID 26820058)
- 3-(4-methylphenylsulfonyl)-2-propenenitrile inhibits the reaction [the compound results in increased lipid import into cell], in Liver, Hepatocytes (PMID 39260547)
- Acetylcysteine inhibits the reaction [the compound results in increased lipid import into cell], in Liver, Hepatocytes (PMID 39260547)
- [the compound co-treated with Diethylhexyl Phthalate co-treated with Dibutyl Phthalate co-treated with butylbenzyl phthalate co-treated with diethyl phthalate co-treated with di-n-octyl phthalate co-treated with diisodecyl phthalate co-treated with diisononyl phthalate] results in increased lipid import into cell, in Liver (PMID 35739755)
- the compound results in increased lipid import into cell, in Liver (PMID 39260547)
- the compound results in increased lipid import into cell, in Liver, Hepatocytes (PMID 39260547)
- the compound results in increased lipid import into cell, in 3T3-L1 Cells (PMID 38388800)
- Acetylcysteine inhibits the reaction [[[the compound co-treated with Dietary Fats co-treated with Cholesterol co-treated with Cholic Acid] affects lipid metabolic process] which results in increased abundance of Lipids], in Liver (PMID 35622622)
- the compound affects lipid metabolic process, in Macrophages (PMID 24755147)
- the compound affects lipid metabolic process, in 3T3-L1 Cells, Adipocytes (PMID 31820560)
- the compound affects lipid metabolic process, in Brain (PMID 39742910)
- [the compound affects lipid metabolic process] which results in increased abundance of Lipids, in 3T3-L1 Cells, Adipocytes (PMID 31820560)
- [[the compound co-treated with Dietary Fats co-treated with Cholesterol co-treated with Cholic Acid] affects lipid metabolic process] which results in increased abundance of Lipids, in Liver (PMID 35622622)
- [Dietary Fats co-treated with the compound] affects lipid metabolic process, in Liver (PMID 36632902)
- [[Dietary Fats co-treated with the compound] affects lipid metabolic process] which results in decreased abundance of phosphatidylethanolamine, in Liver (PMID 36632902)
- [the compound co-treated with Resveratrol co-treated with Corn Oil] results in increased lipid oxidation, in Liver (PMID 36432690)
- [[the compound co-treated with Resveratrol co-treated with Corn Oil] results in increased lipid oxidation] which results in increased abundance of Malondialdehyde, in Liver (PMID 36432690)
- the compound results in increased lipid oxidation, in Testis (PMID 38882385)
- the compound results in increased lipid oxidation, in Serum (PMID 33173981)
- the compound results in increased lipid oxidation, in Liver (PMID 36432690)
- the compound results in increased lipid oxidation, in Placenta (PMID 38326183)
- [the compound results in increased lipid oxidation] which results in increased abundance of Malondialdehyde, in Testis (PMID 38882385)
- [the compound results in increased lipid oxidation] which results in increased abundance of Malondialdehyde, in Serum (PMID 33173981)
- [the compound results in increased lipid oxidation] which results in increased abundance of Malondialdehyde, in Liver (PMID 36432690)
- [the compound results in increased lipid oxidation] which results in increased abundance of Malondialdehyde, in Placenta (PMID 38326183)
- [Dietary Fats co-treated with the compound] results in increased lipid oxidation, in Liver (PMID 36632902)
- [[Dietary Fats co-treated with the compound] results in increased lipid oxidation] which results in decreased abundance of Malondialdehyde, in Liver (PMID 36632902)

Compound: bisphenol A (MeSH C006780)
